Pathway figure: Mechanistic working model of EVI5 in controlling Emi1 accumulation or TGF- B/Smad signaling pathway: MiR-486-5p regulates EVI5 expression via Emi1 or TGFB/Smad signaling in NSCLC
Paper: EVI5 is an oncogene that regulates the proliferation and metastasis of NSCLC cells. Tingting Cai, et al. J Exp Clin Cancer Res. 2020;39:84. PMC7212589, Fig. 8
Possible Homo sapiens genes, matched automatically to the figure's text: EVI5, SMAD3, APC, CDH2, CDH1, MMP2, CCNA2

Caption: A mechanistic working model of EVI5 in controlling Emi1 accumulation or TGF- β/Smad signaling pathway: MiR-486-5p regulates EVI5 expression via Emi1 or TGF-β/Smad signaling in NSCLC
